Dimethylallyl diphosphate biosynthesis in Geobacter metallireducens (strain ATCC 53774 / DSM 7210 / GS-15)

Class: Isoprenoid biosynthesis

Sub-pathway: dimethylallyl diphosphate from (2E)-4-hydroxy-3-methylbutenyl diphosphate
Step 1 of 1: 4-hydroxy-3-methylbut-2-enyl diphosphate reductase, gene ispH (Gmet_0866), UniProt Q39XB6, EC 1.17.7.4
  isopentenyl diphosphate + 2 oxidized [2Fe-2S]-[ferredoxin] + H2O = (2E)-4-hydroxy-3-methylbut-2-enyl diphosphate + 2 reduced [2Fe-2S]-[ferredoxin] + 2 H(+) [RHEA:24488]
  dimethylallyl diphosphate + 2 oxidized [2Fe-2S]-[ferredoxin] + H2O = (2E)-4-hydroxy-3-methylbut-2-enyl diphosphate + 2 reduced [2Fe-2S]-[ferredoxin] + 2 H(+) [RHEA:24825]
  Cofactors: [4Fe-4S] cluster
  Evidence for the pathway: by sequence model
